Text mining of the figure suggests these Homo sapiens genes: MAPK3, DYRK2, GPS2, SLK, PCNA, GSN, BAX, TRIAP1, NOP2, WWOX, SNCAIP, CSNK1A1, HNRNPK, YWHAZ, MON2, PRKRA, TP53, HSPA4, EMP2, TRIM23, EHMT2, NME2, GNAS, MCRS1, EWSR1, PRNP, MDM2
Text mining of the figure suggests these Mus musculus genes: Mapk3, Dyrk2, Gps2, Slk, Pcna, Gsn, Bax, Triap1, Nop2, tp, Wwox, Sncaip, Csnk1a1, Hnrnpk, Ywhaz, Mon2, Prkra, Tl, Hspa4, Emp2, Trim23, Ehmt2, Nme2, Gnas, Mcrs1, Ewsr1, Prnp, Mdm2

Caption: (A) Hubs were generated by integrating (putative) p53 targets from Rcade analysis with pathway information, protein-protein interactions and literature mining. (B) Circos plots showing physical interactions between all hub genes. Red, p53-interactions; blue, MDM2-interactions; gray, other component-interactions.
Paper: Phenotype Specific Analyses Reveal Distinct Regulatory Mechanism for Chronically Activated p53. Kristina Kirschner, et al. PLoS Genet. 2015 Mar;11(3):e1005053. PMC4366240, F4
Pathway figure: Phenotype Specific Analyses Reveal Distinct Regulatory Mechanism for Chronically Activated p53
